Pathway figure: In Silico Functional Pathway Annotation of 86 Established Prostate Cancer Risk Variants
Paper: In Silico Functional Pathway Annotation of 86 Established Prostate Cancer Risk Variants. Lenora W. M. Loo, et al. PLoS One. 2015;10(2):e0117873. PMC4320069, F2
Candidate Homo sapiens genes, from OCR of the figure and alias matching: TERT, KLF5, NKX3-1, KLK3, FGFR2, ITGA6, AR, KLK2, KLF4, MSMB, MYC, CLDN11, FGF10, GATA5, SOX9, LEF1, MMP7

Caption: The IPA Upstream Regulator tool was used to identify potential upstream regulators based on the statistical significance of genes in the gene list that function downstream of this regulator. The top 5 upstream regulators identified were androgen, androgen receptor (AR), lymphoid enhancer-binding factor 1 (LEF1), hedgehog (HH), and cadmium chloride. Upstream regulators (red); AR was both and upstream regulator and on the gene list (purple shading); genes from the gene list (blue).
